NAP1L4: innate immunity interactions
Curated in InnateDB. Organism: Homo sapiens.

NAP1L4 interacts with Stat3 (physical association). pull down, epithelial cell, embryonic kidney cell line, PMID 24013128
Ubiquitination reaction involving NAP1L4 and UBB (ubiquitination reaction). ubiquitinase assay, T cell, T-lymphocyte cell line, PMID 24816145